Copper ion, (Cu+) - YcnK (SMP0552617)

Organism: Bacillus subtilis (strain 168)
Category: Metabolite Pathway / Signaling

Summary:
The copper ion (Cu⁺) effector pathway regulated by the YcnK regulog is involved in copper acquisition and homeostasis in bacterial cells, particularly under conditions of copper limitation. While copper is an essential micronutrient required for the activity of many enzymes, its uptake must be tightly controlled due to its redox reactivity and potential toxicity. YcnK is a transcriptional activator of the GntR family that senses intracellular copper status and regulates the expression of genes involved in copper uptake. Under low copper conditions, YcnK activates transcription of its target genes to promote copper acquisition. Key genes in the YcnK regulog include: ycnK – Encodes the YcnK transcriptional regulator itself, which controls its own expression and that of downstream genes in response to copper availability. ycnJ – Encodes a putative copper importer, likely functioning as a membrane protein that facilitates high-affinity uptake of Cu⁺ into the cell under copper-limiting conditions. ycnI – Encodes a conserved DUF1775 domain-containing protein, possibly involved in copper binding, sensing, or delivery to cuproenzymes, though its exact function remains under investigation.

Proteins:
cAMP-activated global transcriptional regulator CRP; Transport protein; Uncharacterized protein; Transcriptional regulator

Genes in the diagram:
crp, ycnK, ycnJ, ycnI, cutR

Compounds and other labels in the diagram:
Activator binding site; Copper; D-Glucose; Gluconeogenesis; L-Malic acid; operator; Promoter; Protein; terminator; transcriptional regulator

References:
PMID 19168619, PMID 22904286, PMID 6280141, PMID 6280140, PMID 9278503